KLF11: innate immunity interactions
Curated in InnateDB. Organism: Homo sapiens.

KLF11 interacts with EGR1 (physical association; KLF11 dna). chromatin immunoprecipitation assay, lymphocyte, chronic myeloid leukemia cell line, PMID 20690147
Phosphorylation of KLF11 by Mapk1 (phosphorylation reaction; Mapk1 as enzyme, KLF11 as enzyme target). protein kinase assay, PMID 12006497
Phosphorylation of KLF11 by MAPK1 (phosphorylation reaction; MAPK1 as enzyme, KLF11 as enzyme target). protein kinase assay, PMID 12006497
Phosphorylation of KLF11 by MAPK1 (phosphorylation; MAPK1 as enzyme, KLF11 as enzyme target). protein kinase assay, epithelial cell, pancreas, PMID 15300592